Thr_leader regulon
Shewanella sp MR-4, RegPrecise 3

Biological process: Threonine biosynthesis
Regulator family: RF00506
Regulog: Thr_leader - Shewanellaceae
Regulator type: RNA regulatory element
Size: 3 genes in 1 operons
Method: comparative genomics reconstruction; positions are relative to the first gene's start codon

Regulated operons:
Operon thrA-thrB-thrC
  Element: GTTTTGTAGTAATTA... at -162 (score 43.2)
  thrA (Shewmr4_1138): Aspartokinase (EC 2.7.2.4) / Homoserine dehydrogenase (EC 1.1.1.3)
  thrB (Shewmr4_1139): Homoserine kinase (EC 2.7.1.39)
  thrC (Shewmr4_1140): Threonine synthase (EC 4.2.3.1)
